Reaction: 4alpha-carboxy-ergosta-7,24(24(1))-dien-3beta-ol (MNXM10249) + 2 Ferricytochrome b5 (MNXM726598) + H2O (WATER) = 4alpha-formyl-ergosta-7,24(24(1))-dien-3beta-ol (MNXM10256) + 2 Ferrocytochrome b5 (MNXM726616) + O2 (MNXM735438)
Not balanced or not checked.
Compounds:
- 4alpha-carboxy-ergosta-7,24(24(1))-dien-3beta-ol (MNXM10249; chebi:142850), C29H45O3, charge -1, SMILES C=C(CC[C@@H](C)[C@H]1CC[C@H]2C3=CC[C@H]4[C@H](C(=O)[O-])[C@@H](O)CC[C@]4(C)[C@H]3CC[C@]12C)C(C)C
- Ferricytochrome b5 (MNXM726598; keggC:C00996)
- H2O (WATER; mnx:WATER), H2O, charge 0, SMILES [H]O[H]
- 4alpha-formyl-ergosta-7,24(24(1))-dien-3beta-ol (MNXM10256; chebi:142849), C29H46O2, charge 0, SMILES C=C(CC[C@@H](C)[C@H]1CC[C@H]2C3=CC[C@H]4[C@H](C=O)[C@@H](O)CC[C@]4(C)[C@H]3CC[C@]12C)C(C)C
- Ferrocytochrome b5 (MNXM726616; keggC:C00999)
- O2 (MNXM735438; chebi:15379), O2, charge 0, SMILES O=O

The same reaction in each source database:
- KEGG: 4alpha-Formylergosta-7,24(24(1))-dien-3beta-ol + 2 Ferrocytochrome b5 + Oxygen + 2 H+ <=> 3beta-Hydroxyergosta-7,24(24(1))-dien-4alpha-carboxylate + 2 Ferricytochrome b5 + H2O

Names: 4alpha-formylergosta-7,24(24(1))-dien-3beta-ol,ferrocytochrome-b5:oxygen oxidoreductase; plant 4alpha-monomethylsterol monooxygenase
EC numbers: 1.14.18.11 (plant 4alpha-monomethylsterol monooxygenase)
Source identifiers: KEGG R12374
MetaNetX MNXR163807
